Ligand: [3H]8-OH-DPAT
Type: synthetic organic

Targets:
5-HT1A receptor [HTR1A] (agonist, full agonist; pKd 6.0-9.4; human; PMID 10431754, 9550290, 15628665, 11101361)
5-HT1B receptor [HTR1B] (agonist, full agonist; pKd 8.9; human; PMID 10431754)
5-HT1D receptor [HTR1D] (agonist, full agonist; pKd 9.0; human; PMID 10431754)